Receptor: Igfl
Organism: Mus musculus
Protein name: Insulin growth factor-like family member

Ligands in cell-cell communication lists:
Igfbp1 (Insulin-like growth factor-binding protein 1): listed by OmniPath ligrecextra; inhibition
Igfbp2 (Insulin-like growth factor-binding protein 2): listed by OmniPath ligrecextra; inhibition
Igfbp3 (Insulin-like growth factor-binding protein 3): listed by OmniPath ligrecextra; inhibition
Igfbp4 (Insulin-like growth factor-binding protein 4): listed by OmniPath ligrecextra; inhibition
Igfbp5 (Insulin-like growth factor-binding protein 5): listed by OmniPath ligrecextra; inhibition
Igfbp6 (Insulin-like growth factor-binding protein 6): listed by OmniPath ligrecextra; inhibition